BIRC3
Organism: Homo sapiens
Modification: ubiquitination
Protein name: Baculoviral IAP repeat-containing protein 3

Substrates and sites (the sources may list a subunit or partner of the modifying enzyme):
- RIPK1: Lys377 [SIGNOR; PMID 16603398, 18570872, 18621737]